microRNA: hsa-miR-10a-5p
Species: Mus musculus
Database: miRTarBase
Content: experimentally tested microRNA to target interactions; genes are those of the organism named

Weak evidence from HITS-CLIP聽, PMID 24038734 (2):
- Fam216a (family with sequence similarity 216, member A)
- Atg9a (autophagy related 9A)
